# C0-C6a:*-N1b:O0+O0-O6a+O6a
KEGG reaction class RC02756 (atom-type changes at the reaction centre, the different atoms and the matched atoms)

Substrate-product pairs:
* CO2 / Urea-1-carboxylate

Reactions:
* Urea-1-carboxylate + H2O <=> 2 CO2 + 2 Ammonia (R00005)
